Uncharacterized oxidoreductase YjhC (yjhC, b4280, UniProt P39353)

Organism: Escherichia coli K-12 MG1655
EC: 4.2.1.-
General function: cellular response to DNA damage stimulus

Gene Ontology
Function: cellular response to DNA damage stimulus; oxidoreductase activity